# endogenous retroviral envelope protein HEMO
KEGG ortholog K24614
Symbol: ERVMER34-1

Genes in model organisms:
Homo sapiens (human): ERVMER34-1
